Reaction: CO2 + dopamine = H(+) + L-dopa
Mass and charge balanced.
Compounds:
- CO2 (MNXM13; chebi:16526), CO2, charge 0, SMILES O=C=O
- dopamine (MNXM205; chebi:59905), C8H12NO2, charge 1, SMILES [NH3+]CCC1=CC=C(O)C(O)=C1
- H(+) (MNXM1; mnx:PROTON), H, charge 1, SMILES [H+]
- L-dopa (MNXM279; chebi:57504), C9H11NO4, charge 0, SMILES [NH3+][C@@H](CC1=CC=C(O)C(O)=C1)C(=O)[O-]

The same reaction in each source database:
- BiGG: CO2 CO2 + Dopamine = H+ + 3,4-Dihydroxy-L-phenylalanine
- KEGG: 3,4-Dihydroxy-L-phenylalanine <=> Dopamine + CO2
- MetaCyc: H+ + L-dopa => dopamine + CO2
- Rhea: L-dopa + H(+) = dopamine + CO2
- SABIO-RK: L-Dopa = CO2 + Dopamine
- ModelSEED: H+ + L-Dopa = CO2 + Dopamine
- VMH: h + L-dopa => Carbon dioxide + Dopamine

Names: 3-Hydroxy-L-tyrosine carboxy-lyase; 3,4-dihydroxy-L-phenylalanine carboxy-lyase; 3,4-Dihydroxy-L-phenylalanine carboxy-lyase; 5-hydroxytryptophan decarboxylase; DOPA decarboxylase; L-DOPA decarboxylase; R02080; aromatic amino acid decarboxylase; aromatic-L-amino-acid carboxy-lyase; aromatic-L-amino-acid carboxy-lyase (tryptamine-forming); aromatic-L-amino-acid decarboxylase; hydroxytryptophan decarboxylase; tryptophan decarboxylase; histidine decarboxylase; tyrosine decarboxylase
EC numbers: 4.1.1.22 (histidine decarboxylase); 4.1.1.25 (tyrosine decarboxylase); 4.1.1.28 (aromatic-L-amino-acid decarboxylase)
Source identifiers: BiGG 3HLYTCL, KEGG R02080, MetaCyc RXN66-221, Rhea 12272, SABIO-RK 2090, ModelSEED rxn01499, VMH 3HLYTCL
MetaNetX MNXR94896
